Pathway figure: The molecular mechanism of ZPR1-dependent neurodegeneration
Paper: ZPR1-Dependent Neurodegeneration Is Mediated by the JNK Signaling Pathway. Xiaoting Jiang, et al. J Exp Neurosci. 2019;13:1179069519867915. PMC6709431, F7

Caption: The molecular mechanism of ZPR1-dependent neurodegeneration. Graphical summary and the molecular mechanism of activation of the JNK signaling pathway in ZPR1-deficient neurons that mediates neurodegeneration. Patients with SMA express the low levels of ZPR1. Reduced levels of ZPR1 cause motor neuron degeneration and increase severity of disease in mice with SMA. SMA is characterized by degeneration of spinal motor neurons caused by chronic low levels of SMN. ZPR1 knockdown results in activation of the JNK signaling pathway MLK3 → MKK7 → JNK3 that mediates phosphorylation of c-Jun, release of Cytochrome C (Cyto C), and activation of caspase 3 (Casp3), which leads to axonal degeneration and caspase-mediated apoptotic death of neurons. Neuron-specific isoform JNK3 was identified to mediate degeneration of ZPR1-deficient neurons. Genetic inhibition of the JNK pathway by the Jnk3 gene knockout reduces/prevents degeneration of neurons. Pharmacologic inhibition of JNK using JNK inhibitor compound SP600125 reduces degeneration of ZPR1-deficient neurons and provide neuroprotection. Solid arrows (upward) show increase in phosphorylation and activation of MAP kinases. JNK indicates c-Jun NH2-terminal kinase; MAP, mitogen-activated protein; SMA, spinal muscular atrophy; SMN, survival motor neuron.
